Aminobenzoate degradation

110 reactions in ModelSEED biochemistry, ordered through shared intermediates.

1. Benzoyl phosphate phosphohydrolase (rxn01034): H2O + Benzoyl phosphate => Phosphate + H+ + Benzoate. EC 3.6.1.7; dG'0 -12.0 +/- 0.4 kcal/mol (eQuilibrator)
2. benzoate,NADPH:oxygen oxidoreductase (4-hydroxylating) (rxn00959): NADPH + O2 + H+ + Benzoate => H2O + NADP + 4-Hydroxybenzoate. EC 1.14.13.12
3. 4-hydroxybenzoate carboxy-lyase (phenol-forming) (rxn00921): H+ + 4-Hydroxybenzoate => CO2 + Phenol. EC 4.1.1.61
4. phenol,NADPH:oxogen oxidoreductase (2-hydroxylating) (rxn00586): NADPH + O2 + H+ + Phenol => H2O + NADP + Catechol. EC 1.14.13.7
5. 4-aminobenzoate,NADH:oxygen oxidoreductase (1-hydroxylating, decarboxylating) (rxn01863): NADH + O2 + 2 H+ + ABEE => H2O + NAD + CO2 + p-Aminophenol. EC 1.14.13.27
6. R06852 (rxn04667): H2O + p-Aminophenol <=> NH3 + H+ + Chinone. EC 1.4.-.-
7. NADPH:p-benzoquinone oxidoreductase (rxn03558): NADPH + H+ + Chinone => NADP + Quinol. EC 1.6.5.6
8. R06851 (rxn04666): NADPH + O2 + H+ + Quinol => H2O + NADP + Hydroxyquinol. EC 1.14.13.-
9. R06853 (rxn04668): Hydroxyquinol => 3 H+ + Hydroxybenzoquinone. EC 1.1.-.-
10. 1,2,4-trihydroxybenzene:NAD oxidoreductase (rxn03699): NADH + 2 H+ + Hydroxybenzoquinone <=> NAD + Hydroxyquinol. EC 1.6.5.7
11. 4-aminobenzoate,NADPH:oxygen oxidoreductase (1-hydroxylating, decarboxylating) (rxn01864): NADPH + O2 + 2 H+ + ABEE => H2O + NADP + CO2 + p-Aminophenol. EC 1.14.13.27
12. Vanillyl alcohol:oxygen oxidoreductase (rxn02065): O2 + Vanillyl alcohol => H2O2 + Vanillin. EC 1.1.3.38
13. vanillin:NAD oxidoreductase (rxn03969): H2O + NAD + Vanillin => NADH + 2 H+ + Vanillate. EC 1.2.1.67; dG'0 -8.5 +/- 0.4 kcal/mol (eQuilibrator)
14. vanillate:oxygen oxidoreductase (demethylating) (rxn03586): NADH + O2 + H+ + Vanillate => H2O + NAD + Formaldehyde + Protocatechuate. EC 1.14.13.82
15. Protocatechuate:oxygen 4,5-oxidoreductase (decyclizing) (rxn01193): O2 + Protocatechuate => H+ + 4-Carboxy-2-hydroxymuconate semialdehyde. EC 1.13.11.8
16. 2-Hydroxy-2-hydropyrone-4,6-dicarboxylate lyase (decyclizing) (rxn03097): 4-Carboxy-2-hydroxymuconate semialdehyde => 2-Hydroxy-2-hydropyrone-4,6-dicarboxylate. EC 5.5.1.1
17. 2-hydroxy-2-hydropyrone-4,6-dicarboxylate:NAD+ 6-oxidoreductase (rxn02981): NAD + 2-Hydroxy-2-hydropyrone-4,6-dicarboxylate <=> NADH + H+ + 2-Pyrone-4,6-dicarboxylate. EC 1.1.1.312, 1.2.1.45
18. 2-pyrone-4,6-dicarboxylate lactonohydrolase (rxn02980): H2O + 2-Pyrone-4,6-dicarboxylate => H+ + 4-Carboxy-2-hydroxyhexa-2,4-dienedioate. EC 3.1.1.57
19. 4-Nitrophenyl phosphate phosphohydrolase (rxn02166): H2O + 4-Nitrophenyl phosphate => Phosphate + PNP. EC 3.1.3.1, 3.1.3.2, 3.1.3.41
20. 4-nitrophenol,NADH:oxygen oxidoreductase (2-hydroxylating) (rxn02165): NADH + O2 + H+ + PNP => H2O + NAD + 4-Nitrocatechol. EC 1.14.13.29
21. R05265 (rxn03577): O2 + 4 H+ + 4-Nitrocatechol => H2O + Nitrite + Hydroxyquinol. EC 1.14.-.-
22. Gallate carboxy-lyase (rxn02324): H+ + Gallate => CO2 + Pyrogallol. EC 4.1.1.59
23. 1,2,3,5-Tetrahydroxybenzene:1,2,3-trihydroxybenzene hydroxytransferase (rxn02992): Pyrogallol <=> Phloroglucinol. EC 1.97.1.2; dG'0 0.0 +/- 0.0 kcal/mol (eQuilibrator)
24. mandelate racemase (rxn02688): (S)-Mandelate <=> (R)-Mandelate. EC 5.1.2.2; dG'0 0.0 +/- 0.0 kcal/mol (eQuilibrator)
25. (S)-2-Hydroxy-2-phenylacetate,tetrahydrobiopterin:oxygen oxidoreductase (4-hydroxylating) (rxn02690): O2 + Tetrahydrobiopterin + (S)-Mandelate => H2O + Dihydrobiopterin + (S)-4-Hydroxymandelate. EC 1.14.16.6
26. (S)-2-Hydroxy-2-(4-hydroxyphenyl)acetate:oxygen 1-oxidoreductase (rxn01934): O2 + H+ + (S)-4-Hydroxymandelate => CO2 + H2O2 + p-Hydroxybenzaldehyde. EC 1.1.3.19
27. 4-hydroxybenzaldehyde:NAD+ oxidoreductase (rxn00957): H2O + NAD + p-Hydroxybenzaldehyde => NADH + 2 H+ + 4-Hydroxybenzoate. EC 1.2.1.28, 1.2.1.64; dG'0 -8.4 +/- 0.4 kcal/mol (eQuilibrator)
28. 4-Hydroxybenzoate:CoA ligase (AMP-forming) (rxn00964): ATP + CoA + 4-Hydroxybenzoate <=> PPi + AMP + 4-Hydroxybenzoyl-CoA. EC 6.2.1.27; dG'0 -1.8 +/- 0.4 kcal/mol (eQuilibrator)
29. benzoyl-CoA:acceptor oxidoreductase (rxn11651): 4-Hydroxybenzoyl-CoA + AH2 <=> H2O + Benzoyl-CoA + A. EC 1.3.7.9
30. R04160 (rxn06609): (S)-4-Hydroxymandelate + A <=> 4-Hydroxybenzoylformate + AH2. EC 1.1.99.31
31. 4-Hydroxybenzoylformate carboxy-lyase (rxn01933): H+ + 4-Hydroxybenzoylformate => CO2 + p-Hydroxybenzaldehyde. EC 4.1.1.7
32. 4-Hydroxybenzaldehyde:NADP+ oxidoreductase (rxn00958): H2O + NADP + p-Hydroxybenzaldehyde => NADPH + 2 H+ + 4-Hydroxybenzoate. EC 1.2.1.7; dG'0 -8.4 +/- 0.4 kcal/mol (eQuilibrator)
33. R05277 (rxn03589): ABEE + Sulfanilic acid <=> 4 H+ + 4-Carboxy-4'-sulfoazobenzene. EC 1.7.1.-
34. R05279 (rxn03591): O2 + 3 H+ + Sulfanilic acid => NH3 + 4-Sulfocatechol. EC 1.14.12.-
35. R05278 (rxn03590): O2 + 4-Sulfocatechol => 2 H+ + 3-Sulfomuconate. EC 1.13.11.-, 1.13.11.3
36. 4-Sulfolactone lyase (rxn03695): H+ + 3-Sulfomuconate <=> 4-Sulfolactone. EC 5.5.1.-
37. R05420 (rxn03720): H2O + 4-Sulfolactone => H+ + Sulfite + Maleylacetate. EC 3.1.1.-, 3.1.1.92
38. R05280 (rxn03592): O2 + 3 H+ + ABEE => NH3 + Protocatechuate. EC 1.14.12.-
39. RXN-2.c (rxn23757): Protocatechuate + 5-Methyltetrahydrofolate => Tetrahydrofolate + Vanillate
40. R07668 (rxn07483): H+ + Cbl + Vanillate <=> Protocatechuate + Methylcobalamin. EC 1.2.3.-
41. dihydrophloroglucinol:NADP+ oxidoreductase (rxn03619): NADP + Dihydrophloroglucinol <=> NADPH + Phloroglucinol. EC 1.3.1.57
42. (hydroxyamino)benzene hydroxymutase (rxn03684): o-Aminophenol <=> N-Hydroxyarylamine. EC 5.4.4.1
43. nitrosobenzene:NADP+ oxidoreductase (rxn03701): NADPH + H+ + Nitrobenzol => H2O + NADP + Nitrosobenzene. EC 1.7.1.-
44. hydroxylaminobenzene:NADP+ oxidoreductase (rxn03700): NADPH + H+ + Nitrosobenzene <=> NADP + N-Hydroxyarylamine. EC 1.7.1.-
45. R05405 (rxn03705): O2 + o-Aminophenol => 2-Aminomuconate semialdehyde. EC 1.13.11.-, 1.13.11.74
46. R05421 (rxn03721): H2O + DNTP => H+ + PNP + DETP. EC 3.1.8.1
47. R05258 (rxn03571): NADPH + O2 + H+ + PNP => H2O + NADP + Nitrite + Chinone. EC 1.14.13.-, 1.14.13.167
48. R06854 (rxn04669): 3 H+ + Hydroxybenzoquinone <=> H2O + Chinone. EC 1.1.-.-
49. Nitrile aminohydrolase (rxn03870): 2 H2O + Cyanobenzene => NH3 + Benzoate. EC 3.5.5.1
50. benzoate:CoA ligase (AMP-forming) (rxn01035): ATP + CoA + Benzoate <=> PPi + AMP + Benzoyl-CoA. EC 6.2.1.25; dG'0 -2.8 +/- 0.4 kcal/mol (eQuilibrator)
51. R05585 (rxn03865): 3 H+ + Anthranilyl-CoA <=> NH3 + Benzoyl-CoA. EC 1.4.-.-
52. benzamide hydro-lyase (rxn03875): H2O + Cyanobenzene <=> Benzamide. EC 4.2.1.84
53. Acylamide aminohydrolase (rxn03869): H2O + Benzamide => NH3 + Benzoate. EC 3.5.1.4; dG'0 -3.3 +/- 0.6 kcal/mol (eQuilibrator)
54. mandelamide hydrolase (rxn04033): H2O + (R)-Mandelamide => NH3 + (R)-Mandelate. EC 3.5.1.86; dG'0 -4.6 +/- 0.6 kcal/mol (eQuilibrator)
55. (S)-2-hydroxy-2-phenylacetate:acceptor 2-oxidoreductase (rxn07479): FMN + (S)-Mandelate <=> FMNH2 + Benzoylformate. EC 1.1.99.31
56. benzoylformate carboxy-lyase (benzaldehyde-forming) (rxn01294): H+ + Benzoylformate => CO2 + Benzaldehyde. EC 4.1.1.7
57. Benzaldehyde:NAD+ oxidoreductase (rxn01032): H2O + NAD + Benzaldehyde => NADH + 2 H+ + Benzoate. EC 1.2.1.28, 1.2.1.29; dG'0 -8.2 +/- 0.4 kcal/mol (eQuilibrator)
58. R07697 (rxn07511): O2 + Phenylboronic acid => H2O + Phenol. EC 1.14.-.-
59. Phenylphosphate synthase (rxn12009): H2O + ATP + Phenol => Phosphate + AMP + 2 H+ + Phenylphosphate. EC 2.7.9.-
60. R05603 (rxn03882): H2O + CO2 + Phenylphosphate <=> Phosphate + H+ + 4-Hydroxybenzoate. EC 6.4.1.-
61. aniline dioxygenase (rxn07514): O2 + 3 H+ + Aniline => NH3 + Catechol. EC 1.14.-.-
62. nitrobenzene 1,2-dioxygenase (rxn07520): O2 + 2 H+ + Nitrobenzol => Nitrite + Catechol. EC 1.14.-.-
63. R07727 (rxn07541): 2 NADPH + 2 H+ + o-Nitrobenzoate => H2O + 2 NADP + o-Hydroxylaminobenzoate. EC 1.7.1.-
64. R07730 (rxn07544): o-Hydroxylaminobenzoate <=> 3-Hydroxyanthranilate. EC 5.4.99.-
65. R07828 (rxn07619): ATP + CoA + Cyclopropanecarboxylate <=> ADP + Phosphate + Cyclopropanecarboxyl-CoA. EC 6.2.1.-; dG'0 0.7 +/- 0.4 kcal/mol (eQuilibrator)
66. R07831 (rxn07622): H2O + Dihydrophloroglucinol => 3-Hydroxy-5-oxohexanoate. EC 3.7.1.-
67. 3-hydroxy-5-oxohexanoyl-CoA:acetate CoA-transferase (rxn07623): Acetyl-CoA + 3-Hydroxy-5-oxohexanoate <=> Acetate + 3-Hydroxy-5-oxohexanoyl-CoA. EC 2.8.3.-, 2.8.3.8; dG'0 -0.2 +/- 0.4 kcal/mol (eQuilibrator)
68. R07833 (rxn07624): CoA + 3-Hydroxy-5-oxohexanoyl-CoA <=> Acetyl-CoA + (S)-3-Hydroxybutyryl-CoA. EC 2.3.1.-; dG'0 -9.5 +/- 0.7 kcal/mol (eQuilibrator)
69. (S)-3-Hydroxybutanoyl-CoA hydro-lyase (rxn02167): (S)-3-Hydroxybutyryl-CoA <=> H2O + Crotonyl-CoA. EC 4.2.1.-, 4.2.1.17, 4.2.1.55; dG'0 0.8 +/- 0.3 kcal/mol (openTECR)
70. R07829 (rxn07620): Crotonyl-CoA => Cyclopropanecarboxyl-CoA. EC 5.5.1.-
71. rxn07626 (rxn07626): H2O + Terephthalate => Benzoate + H2CO3. dG'0 -3.5 +/- 0.5 kcal/mol (eQuilibrator)
72. R07836 (rxn07627): NADPH + O2 + H+ + Thiobenzamide => H2O + NADP + Thiobenzamide S-oxide. EC 1.14.13.-
73. R07837 (rxn07628): NADPH + O2 + Thiobenzamide S-oxide => H2O + NADP + Thiobenzamide S,S-dioxide. EC 1.14.13.-
74. R07838 (rxn07629): Cyanobenzene => Thiobenzamide S,S-dioxide
75. Parathion,reduced-flavoprotein:oxygen oxidoreductase (rxn13961): O2 + DNTP + Reduced flavoprotein <=> H2O + S + Paraoxon + Oxidized flavoprotein. EC 1.14.14.1
76. R05548 (rxn03837): H2O + Paraoxon => H+ + PNP + Diethylphosphoric acid. EC 3.1.8.1
77. 3-O-methylgallate:tetrahydrofolate N-methyltransferase (rxn16131): 5-Methyltetrahydrofolate + Gallate => Tetrahydrofolate + 3-O-Methylgallate. EC 2.1.1.-
78. 3-O-Methylgallate:oxygen 4,5-oxidoreductase (decyclizing) (rxn02983): O2 + 3-O-Methylgallate => H+ + Methanol + 2-Pyrone-4,6-dicarboxylate. EC 1.13.11.8
79. R09274 (rxn16134): Methanol + 2-Pyrone-4,6-dicarboxylate => 4-Carboxy-2-hydroxy-6-methoxy-6-oxohexa-2,4-dienoate
80. 4-carboxy-2-hydroxy-6-methoxy-6-oxohexa-2,4-dienoate acylhydrolase (rxn16133): H2O + 4-Carboxy-2-hydroxy-6-methoxy-6-oxohexa-2,4-dienoate => H+ + Methanol + 4-Carboxy-2-hydroxyhexa-2,4-dienedioate
81. 5,5'-dehydrodivanillate,NADPH:oxygen oxidoreductase (demethylating) (rxn16135): NADPH + O2 + H+ + 5,5'-Dehydrodivanillate => H2O + NADP + Formaldehyde + 2,2',3-Trihydroxy-3'-methoxy-5,5'-dicarboxybiphenyl
82. 2,2',3-trihydroxy-3'-methoxy-5,5'-dicarboxybiphenyl:oxygen 1,2-oxidoreductase (decyclizing) (rxn16136): O2 + 2,2',3-Trihydroxy-3'-methoxy-5,5'-dicarboxybiphenyl => H+ + 4-[2-(5-Carboxy-2-hydroxy-3-methoxyphenyl)-2-oxoethylidene]-2-hydroxy-2-pentenedioate
83. 4-[2-(5-carboxy-2-hydroxy-3-methoxyphenyl)-2-oxoethylidene]-2-hydroxy-2-pentenedioate 5-carboxy-2-hydroxy-3-methoxybenzoylhydrolase (rxn16137): H2O + 4-[2-(5-Carboxy-2-hydroxy-3-methoxyphenyl)-2-oxoethylidene]-2-hydroxy-2-pentenedioate => H+ + 4-Methylene-2-oxoglutarate + 5-Carboxyvanillic acid. dG'0 -16.4 +/- 0.6 kcal/mol (eQuilibrator)
84. 5-carboxyvanillate 5-carboxy-lyase (vanillate-forming) (rxn16138): H+ + 5-Carboxyvanillic acid <=> CO2 + Vanillate
85. 3-hydroxyaminophenol:NAD+ oxidoreductase (rxn16148): 2 NADH + 2 H+ + 3-Nitrophenol => H2O + 2 NAD + 3-Hydroxyaminophenol. EC 1.7.1.-
86. 3-(hydroxyamino)phenol hydroxymutase (rxn04795): 3-Hydroxyaminophenol <=> Aminohydroquinone. EC 5.4.4.3
87. R09287 (rxn16147): H2O + H+ + Aminohydroquinone => NH3 + Hydroxyquinol. dG'0 -4.6 +/- 0.6 kcal/mol (eQuilibrator)
88. gallate:oxygen oxidoreductase (rxn16409): O2 + Gallate => 2 H+ + 4-Oxalomesaconate. EC 1.13.11.57
89. unnamed reaction (rxn39851): O2 + 2 H+ + Phenylboronic acid => Phenol + Boric acid
90. 2,3-dihydroxybenzoate carboxy-lyase (rxn00592): H+ + 2,3-Dihydroxybenzoate => CO2 + Catechol. EC 4.1.1.46
91. Anthranilate,NADH:oxygen oxidoreductase (1,2-hydroxylating, deaminating, decarboxylating) (rxn00594): NADH + O2 + 3 H+ + Anthranilate => NAD + CO2 + NH3 + Catechol. EC 1.14.12.1
92. Anthranilate,NADPH:oxygen oxidoreductase (1,2-hydroxylating, deaminating, decarboxylating) (rxn00595): NADPH + O2 + 3 H+ + Anthranilate => NADP + CO2 + NH3 + Catechol. EC 1.14.12.1
93. Anthranilate,NADPH:oxygen oxidoreductase (3-hydroxylating, deaminating) (rxn00722): NADPH + O2 + 2 H+ + Anthranilate => NADP + NH3 + 2,3-Dihydroxybenzoate. EC 1.14.13.35
94. Anthranilate:CoA ligase (AMP-forming) (rxn00723): ATP + CoA + Anthranilate <=> PPi + AMP + Anthranilyl-CoA. EC 6.2.1.32; dG'0 -2.8 +/- 0.4 kcal/mol (eQuilibrator)
95. anthranilyl-CoA,NADH:oxygen oxidoreductase (de-aromatizing) (rxn02808): 2 NADH + O2 + 2 H+ + Anthranilyl-CoA => H2O + 2 NAD + 2-Amino-5-oxo-cyclohex-1-enecarboxy-CoA. EC 1.14.13.40
96. R05546 (rxn03835): 2 H2O + H+ + 2-Amino-5-oxo-cyclohex-1-enecarboxy-CoA <=> CoA + CO2 + NH3 + 1,4-Cyclohexanedione
97. benzaldehyde:NADP+ oxidoreductase (rxn01033): H2O + NADP + Benzaldehyde => NADPH + 2 H+ + Benzoate. EC 1.2.1.7; dG'0 -8.2 +/- 0.4 kcal/mol (eQuilibrator)
98. anthranilyl-CoA,NADH:oxygen oxidoreductase (de-aromatizing) (rxn02809): 2 NADPH + O2 + 2 H+ + Anthranilyl-CoA => H2O + 2 NADP + 2-Amino-5-oxo-cyclohex-1-enecarboxy-CoA. EC 1.14.13.40
99. 4-carboxy-2-hydroxymuconate semialdehyde hemiacetal:NADP+ 2-oxidoreductase (rxn02982): NADP + 2-Hydroxy-2-hydropyrone-4,6-dicarboxylate <=> NADPH + H+ + 2-Pyrone-4,6-dicarboxylate. EC 1.1.1.312, 1.2.1.45
100. 2-pyrone-4,6-dicarboxylate hydrolase (rxn23791): H2O + 2-Pyrone-4,6-dicarboxylate => H+ + 4-Oxalomesaconate. EC 3.1.1.57
101. R05485 (rxn03781): H2O + Aminoparathion => H+ + p-Aminophenol + DETP
102. R05486 (rxn03782): H2O + DETP => H+ + H2S + Diethylphosphoric acid
103. R07734 (rxn07548): 2 H+ + o-Hydroxylaminobenzoate => H2O + Anthranilate. EC 1.4.-.-
104. R05346 (rxn12007): DNTP + 3 AH2 <=> 2 H2O + Aminoparathion + 3 A
105. syringate:tetrahydrofolate N-methyltransferase (rxn16130): 5-Methyltetrahydrofolate + 3-O-Methylgallate => Tetrahydrofolate + Syringic acid. EC 2.1.1.-
106. 3-O-methylgallate:oxygen 3,4-oxidoreductase (decyclizing) (rxn16132): O2 + 3-O-Methylgallate => H+ + 4-Carboxy-2-hydroxy-6-methoxy-6-oxohexa-2,4-dienoate. EC 1.13.11.-
107. 4-carboxy-2-hydroxy-6-methoxy-6-oxohexa-2,4-dienoate acylhydrolase (rxn39934): H2O + 4-Carboxy-2-hydroxy-6-methoxy-6-oxohexa-2,4-dienoate => H+ + Methanol + 4-Oxalomesaconate
108. 3-(hydroxyamino)phenol hydroxymutase (rxn16144): 3-Hydroxyaminophenol <=> 4-Aminocatechol. EC 5.4.4.3
109. R09285 (rxn16145): H2O + H+ + 4-Aminocatechol => NH3 + Hydroxyquinol. dG'0 -4.6 +/- 0.6 kcal/mol (eQuilibrator)
110. benzoyl-CoA:acceptor oxidoreductase (rxn39495): 2 H+ + 4-Hydroxybenzoyl-CoA + Reducedferredoxin <=> H2O + Benzoyl-CoA + Oxidizedferredoxin